MAPK9 (Homo sapiens): relations recorded in PhosphoSitePlus

MAPK9 changes the state of JUN [PMID 1496019, 1922387, 7486667, 7600582, 7737130, 7744008 and 178 more]; TP53 [PMID 8327466, 10202145, 10570149, 10581258, 10656795, 10673500 and 203 more].
MAPK9 controls phosphorylation of APLP2 [PMID 9109675, 11517218, 14970211, 23312004]; APP [PMID 10341243, 10936190, 11146006, 11517218, 14557249, 14970211 and 10 more]; ATF2 [PMID 7535770, 7737129, 7737130, 7824938, 7839144, 9317150 and 82 more]; BAZ1B [PMID 19776015, 21983960, 23312004, 23749302, 24719451, 25850435 and 4 more]; BCL2L1 [PMID 10617621, 12633850, 17369848, 18794113, 18974096, 19574224 and 12 more]; BID [PMID 25077544, 25326334]; CDC25C [PMID 7513216, 8119945, 12742231, 16964243, 18212344, 18691976 and 13 more]; CDK4 [PMID 14754892, 16782892, 19237555, 19369195, 20484410, 23737759 and 8 more]; CDKN1A [PMID 11779850, 12058028, 12730199, 15964852, 16508017, 16964243 and 19 more]; DCX [PMID 14765123, 22359282, 32050972]; FOXO4 [PMID 11689711, 15538382, 20959475, 21983960, 23749302]; GORASP1 [PMID 25948586, 27251275]; JDP2 [PMID 12225289, 21712546, 22617229, 23186163, 23312004, 24719451 and 3 more]; JUN [PMID 1496019, 1922387, 7486667, 7600582, 7737130, 7744008 and 178 more]; KLF13 [PMID 24782546, 37029927]; LIMD1 [PMID 15144186, 15570572, 18669648, 19651622, 19690332, 20068231 and 18 more]; MAPK8IP1 [PMID 12756254, 15911620, 16195223]; MAPKAPK5 [PMID 9628874, 17254968, 18669648, 19690332, 20734105, 21983960 and 6 more]; MAPT [PMID 8506352, 8858002, 9062903, 9614189, 9716264, 9735171 and 210 more]; MARCKS [PMID 18510355, 18669648, 19413330, 19651622, 19664994, 20068231 and 18 more]; MFN2 [PMID 21712546, 21857030, 22748923, 25159151, 37498743]; MYC [PMID 1651323, 8386367, 10551811, 10866684, 11018017, 11243879 and 97 more]; NFATC3 [PMID 9374467, 11781102, 19690332, 27251275]; NFATC4 [PMID 17875713, 19651622, 21712546, 22424773, 22496350, 22617229 and 7 more]; PDX1 [PMID 12810726].
MAPK9 controls phosphorylation of PIN1 [PMID 34048060]; PSEN1 [PMID 18667537]; RRN3 [PMID 15805466]; RXRA [PMID 10377179, 11826406, 12048211, 16551633, 17900311, 18003614 and 5 more]; SLC6A4 [PMID 19270731, 24450286]; SREBF1 [PMID 10915800, 18403372, 18669648, 20863500, 22384276, 23312004 and 2 more]; STAT3 [PMID 7543024, 9153303, 9305919, 10521505, 10542198, 10660304 and 183 more]; TAB1 [PMID 14592977, 16845370, 18021073, 19393267, 22216226, 22307082 and 3 more]; TOB1 [PMID 12050114, 12151396, 22252318, 26165839]; TP53 [PMID 8327466, 10202145, 10570149, 10581258, 10656795, 10673500 and 201 more]; YAP1 [PMID 16674116, 18669648, 19648646, 19651622, 20068231, 20736484 and 25 more].
MAPK9 has its phosphorylation controlled by CSNK2A1 [PMID 11062067]; MAP2K4 [PMID 7600581, 7600582, 7992057, 8878481, 9162092, 9305638 and 122 more]; MAP2K7 [PMID 8878481, 9162092, 9362518, 10318845, 10748139, 11062067 and 94 more]; RET [PMID 11062067, 11875080, 12221076, 12531896, 12660819, 15696170 and 71 more].
MAPK9 has its state changed by MAP2K4 [PMID 7600581, 7600582, 7992057, 8878481, 9162092, 9305638 and 123 more].